Protein: Dok2 (docking protein 2)
Organism: Mus musculus
Source: PhosphoSitePlus regulatory sites
Protein type: Adaptor/scaffold
UniProt: O70469

Modified sites with a known effect (4):
- Y276 phosphorylation: LPRPESPySRPHDSL | function: molecular association, regulation | process: cell differentiation, altered; cell growth, altered | protein binding: RASA1 (induced) | PMID 10428862; 10508618; 12093790
- Y304 phosphorylation: PGAPEGEyAVPFDTV | function: molecular association, regulation | process: cell differentiation, altered; cell growth, altered | protein binding: RASA1 (induced) | PMID 10428862; 10508618; 12093790
- Y351 phosphorylation: APLPDHIyDEPEGVA | function: molecular association, regulation | process: cell differentiation, altered; cell growth, altered | protein binding: NCK1 (effect not reported); NCK1 (induced) | PMID 10428862; 10508618; 11689432; 12093790; 9764820
- Y402 phosphorylation: DWPQATEyDNVILKK | function: molecular association, regulation | process: apoptosis, induced | protein binding: CSK (induced) | note: Dok2 constitutively interacts with Src.  Induced binding of Csk to Dok2 allows Csk to act on Src. | PMID 15831486
